Ovarian Biomechanics: From Health to Disease
Ovarian Biomechanics: From Health to Disease. Chenchen Sun, et al. Front Oncol. 2021;11:744257. PMC8776636, F1

Ovarian developmental processes and some of the mechanical pathways involved. (A) The growth and development process of follicle and related signal pathways. Follicle development goes through primordial, primary, secondary, and mature follicles four stages. (B) PI3K/AKT signal pathway participate in primordial follicles activation. PI3K was activated by growth factor KIT LIGAND (KL) and converted phosphatidylinositol 4,5-bisphosphate (PIP2) into phosphatidylinositol 3,4,5-trisphosphate (PIP3) at the cell membrane, leading to AKT phosphorylation and activation, eventually lead to primordial follicles activation (). (C) Activated state of Hippo signaling in granulosa cells (left). Uncharacterized upstream factors stimulate the Hippo signaling cascade (MST1/2 and LATS1/2) to phosphorylate and restrict the activition of two transcriptional coactivators (YAP and TAZ). Disruption of Hippo signaling in granulosa cells (right). Physical force disrupt the Hippo signaling cascade by translocating un-phosphorylated YAP/TAZ into the nucleus to bind the TEAD transcriptional factors, thus induce expression of CCN which are involved in granulosa cell proliferation and survival, leading to follicle growth (). (D) Other related signal pathways in follicle development.

Automatic matches of the figure's words to Homo sapiens gene names (unchecked): GC, KIT, MST1, CCN2, FOXO3, PTEN, IRS2
Automatic matches of the figure's words to Mus musculus gene names (unchecked): Gc, Kit, Mst1, Ccn2, Foxo3, Pten, Irs2
